A drug

Properties
  Formula: C26H32N4O4S
  Exact mass: 496.2144
  Mol weight: 496.62

Efficacy
  Antihypertensive, Vasodilator, Prostaglandin I2 receptor agonist

Diseases
  Pulmonary arterial hypertension

Targets
  PTGIR

Pathways of the targets
  Neuroactive ligand-receptor interaction (hsa04080)
  Vascular smooth muscle contraction (hsa04270)
  Platelet activation (hsa04611)

Metabolism
  Enzyme: CYP2C8, CYP3A4, UGT1A3, UGT2B7

Class
  Blood modifier agent
  DG01950  Antithrombotic agent
  DG01712  Antiplatelet agent
  Metabolizing enzyme substrate
  DG02918  CYP2C8 substrate
  DG01633  CYP3A/CYP3A4 substrate
  DG02913  CYP3A4 substrate
  DG02924  UGT substrate
  DG03184  UGT1A3 substrate
  DG03190  UGT2B7 substrate

This drug is Selexipag (JAN/USAN/INN).
KEGG drug D09994
Also called: Uptravi (TN)

Classification
  Anatomical Therapeutic Chemical (ATC) classification > B BLOOD AND BLOOD FORMING ORGANS > B01 ANTITHROMBOTIC AGENTS > B01A ANTITHROMBOTIC AGENTS > B01AC Platelet aggregation inhibitors excl. heparin > B01AC27 Selexipag
  USP drug classification > Respiratory Tract/Pulmonary Agents > Pulmonary Antihypertensives > Prostacyclin Receptor Agonist > Selexipag
  Therapeutic category of drugs in Japan > 2  Agents affecting individual organs > 21  Cardiovascular agents > 219  Miscellaneous > 2190  Miscellaneous
  Drug groups > Blood modifier agent > DG01950  Antithrombotic agent > DG01712  Antiplatelet agent
  Drug groups > Metabolizing enzyme substrate > DG02918  CYP2C8 substrate
  Drug groups > Metabolizing enzyme substrate > DG01633  CYP3A/CYP3A4 substrate > DG02913  CYP3A4 substrate
  Drug groups > Metabolizing enzyme substrate > DG02924  UGT substrate > DG03184  UGT1A3 substrate
  Drug groups > Metabolizing enzyme substrate > DG02924  UGT substrate > DG03190  UGT2B7 substrate
  Target-based classification of drugs > G Protein-coupled receptors > Rhodopsin family > Prostacyclin > PTGIR
  New drug approvals in the USA [br08319.html] > New molecular entities and new therapeutic biological products
  New drug approvals in Europe [br08329.html] > European public assessment reports (EPAR) authorised medicine
  New drug approvals in Japan [br08318.html] > Drugs with new active ingredients
  New drug approvals in the USA, Europe and Japan [br08328.html] > Approval dates by FDA, EMA and PMDA
  Drug metabolizing enzymes and transporters [br08309.html] > Drug metabolizing enzymes

Comment
  Therapeutic category: 2190
  ATC code: B01AC27
  Product: D09994<JP/US>

Cross-references
  CAS: 475086-01-2
  PubChem: 135626715
  LigandBox: D09994
